RHEA:78339: 2',3'-cGAMP + H2O = 5'-pGpA(2'-5') + H(+)

Left side:
- 2',3'-cGAMP [2'-3'-cGAMP(2−)]: CHEBI:143093; formula C20H22N10O13P2, charge -2; SMILES Nc1nc2c(ncn2[C@@H]2O[C@@H]3COP(=O)([O-])O[C@H]4[C@@H](O)[C@H](n5cnc6c(N)ncnc65)O[C@@H]4COP(=O)([O-])O[C@@H]2[C@@H]3O)c(=O)[nH]1
- H2O [water]: CHEBI:15377; formula H2O, charge 0; SMILES O
Right side:
- 5'-pGpA(2'-5') [5'-pGpA(2'-5')(3−)]: CHEBI:228270; formula C20H23N10O14P2, charge -3; SMILES Nc1nc2c(ncn2[C@@H]2O[C@H](COP(=O)([O-])[O-])[C@@H](O)[C@H]2OP(=O)([O-])OC[C@H]2O[C@@H](n3cnc4c(N)ncnc43)[C@H](O)[C@@H]2O)c(=O)[nH]1
- H(+) [hydron]: CHEBI:15378; formula H, charge 1; SMILES [H+]
Reaction SMILES (left to right): NC1=NC2=C(/N=C\N2[C@@H]2O[C@@H]3COP(=O)([O-])O[C@H]4[C@@H](O)[C@H](N5/C=N\C6=C5N=CN=C6N)O[C@@H]4COP(=O)([O-])O[C@@H]2[C@@H]3O)C(=O)N1.[H]O[H]>>NC1=NC2=C(/N=C\N2[C@@H]2O[C@H](COP(=O)([O-])[O-])[C@@H](O)[C@H]2OP(=O)([O-])OC[C@H]2O[C@@H](N3/C=N\C4=C3N=CN=C4N)[C@H](O)[C@@H]2O)C(=O)N1.[H+]
Status: approved, chemically balanced.

Enzymes curated in Swiss-Prot (4 proteins, 4 organisms):
- Homo sapiens (Human): SMPDL3A, Cyclic GMP-AMP phosphodiesterase SMPDL3A (Q92484; physiological direction left-to-right; experimental; PMID:37890481)
- Bos taurus (Bovine): SMPDL3A, Cyclic GMP-AMP phosphodiesterase SMPDL3A (Q3ZC91; physiological direction left-to-right; by similarity)
- Mus musculus (Mouse): Smpdl3a, Cyclic GMP-AMP phosphodiesterase SMPDL3A (P70158; physiological direction left-to-right; by similarity)
- Rattus norvegicus (Rat): Smpdl3a, Cyclic GMP-AMP phosphodiesterase SMPDL3A (Q641Z7; physiological direction left-to-right; by similarity)

Literature: PMID:37890481
